myristoylated autocamtide-2-related inhibitory peptide
Mus musculus, Comparative Toxicogenomics Database, MeSH C489863

Interactions in context:
- myristoylated autocamtide-2-related inhibitory peptide inhibits the reaction [Streptozocin results in increased phosphorylation of CAMK2A protein] (PMID 20424226)

Effects on cell and tissue processes:
- myristoylated autocamtide-2-related inhibitory peptide analog results in decreased superoxide anion generation, in Carotid Arteries (PMID 25103225)
